Organism: Homo sapiens

Receptors in cell-cell communication lists:
1. FFAR1 (Free fatty acid receptor 1): listed by MEBOCOST, MetaLinksDB; metabolite receptor; metabolite activation
2. FFAR4 (Free fatty acid receptor 4): listed by MEBOCOST, MetaLinksDB; metabolite receptor; metabolite activation; metabolite binding; score 900
3. HNF4A (Hepatocyte nuclear factor 4-alpha): listed by MetaLinksDB; metabolite binding; score 962; metabolite inhibition
4. PPARG (Peroxisome proliferator-activated receptor gamma): listed by MetaLinksDB; metabolite binding; score 823
5. SLC27A2 (Long-chain fatty acid transport protein 2): listed by MEBOCOST; metabolite transporter
6. TLR4 (Toll-like receptor 4): listed by MetaLinksDB; metabolite binding; score 963

Ligand: Myristic acid